Sulfoglycolytic pathways and the catabolism of sulfoquinovose (SQ)
The return of metabolism: biochemistry and physiology of glycolysis. Nana‐Maria Grüning, et al. Biol Rev Camb Philos Soc. 2025 Nov 30;101(2). PMC12965863, F4

Sulfoglycolytic pathways and the catabolism of sulfoquinovose (SQ). Environmental and gut bacteria can break down SQ into a series of products: dihydroxypropane sulfonate (DHPS) by the sulfo‐EMP pathway, sulfolactate (SL) by either the sulfo‐ED pathway or by the sulfofructose transaldolase pathway, or isothionate or sulfoacetate by the sulfo‐transketolase pathway

Automatic matches of the figure's words to Homo sapiens gene names (unchecked): SF, SLA, DHPS
